GEMM_RNA_motif regulon
Clostridium difficile 630, RegPrecise 3

Biological process: Second messenger response
Effector: Cyclic diguanylate
Regulator family: RF01051
Regulog: GEMM_RNA_motif - Clostridiaceae
Regulator type: RNA regulatory element
Size: 33 genes in 6 operons
Method: comparative genomics reconstruction; positions are relative to the first gene's start codon

Regulated operons:
Operon CD1990
  Element: ATTCAGATATAGGCA... at -177 (score 58.9)
  CD1990: hypothetical protein
Operon CD2309
  Element: AACTAAATCGGCAAA... at -142 (score 66.6)
  CD2309: hypothetical protein
Operon CD2309
  Element: AAAACTAAATCGGCA... at -151 (score 60.7)
  CD2309 (CD1424): hypothetical protein
Operon CD2830
  Element: AAATTAAATGAGGCA... at -186 (score 68.7)
  CD2830: hypothetical protein
Operon flgB-flgC-fliE-fliF-fliG-fliH-fliI-fliJ-fliK-flgD-flgE-flbD-motA-motB-fliL-fliZ-fliP-fliQ-fliR/flhB-flhA-flhF-fleN-fliA-Cbei_4248-flgF-flgG-fliM-fliN
  Element: AACTAAATAGGCAAA... at -494 (score 69.3)
  flgB (CD0245): Flagellar basal-body rod protein FlgB
  flgC (CD0246): Flagellar basal-body rod protein FlgC
  fliE (CD0247): Flagellar hook-basal body complex protein FliE
  fliF (CD0248): Flagellar M-ring protein FliF
  fliG (CD0249): Flagellar motor switch protein FliG
  fliH (CD0250): Flagellar assembly protein FliH
  fliI (CD0251): Flagellum-specific ATP synthase FliI
  fliJ (CD0252): Flagellar protein FliJ
  fliK (CD0253): Flagellar hook-length control protein FliK
  flgD (CD0254): Flagellar basal-body rod modification protein FlgD
  flgE (CD0255): Flagellar hook protein FlgE
  flbD (CD0255A): Flagellar protein FlbD
  motA (CD0256): Flagellar motor rotation protein MotA
  motB (CD0257): Flagellar motor rotation protein MotB
  fliL (CD0258): Flagellar biosynthesis protein FliL
  fliZ (CD0259): Flagellar biosynthesis protein FliZ
  fliP (CD0260): Flagellar biosynthesis protein FliP
  fliQ (CD0261): Flagellar biosynthesis protein FliQ
  fliR/flhB (CD0262): Flagellar biosynthesis protein FliR / Flagellar biosynthesis protein FlhB
  flhA (CD0263): Flagellar biosynthesis protein FlhA
  flhF (CD0264): Flagellar biosynthesis protein FlhF
  fleN (CD0265): Flagellar synthesis regulator FleN
  fliA (CD0266): RNA polymerase sigma factor for flagellar operon fliA
  Cbei_4248 (CD0267): hypothetical protein
  flgF (CD0268): Flagellar basal-body rod protein FlgF
  flgG (CD0269): Flagellar basal-body rod protein FlgG
  fliM (CD0270): Flagellar motor switch protein FliM
  fliN (CD0271): Flagellar motor switch protein FliN
Operon CD2797
  Element: GAAAATTAAATGGCA... at -210 (score 64.2)
  CD2797: hypothetical protein
